Malonyl-CoA biosynthesis in Staphylococcus haemolyticus (strain JCSC1435)

Class: Lipid metabolism

Sub-pathway: malonyl-CoA from acetyl-CoA
Step 1 of 1: Acetyl-coenzyme A carboxylase carboxyl transferase subunit alpha, gene accA (SH1225), UniProt Q4L741, EC 2.1.3.15
  N(6)-carboxybiotinyl-L-lysyl-[protein] + acetyl-CoA = N(6)-biotinyl-L-lysyl-[protein] + malonyl-CoA [RHEA:54728]
  Location: Cytoplasm
  Function: Component of the acetyl coenzyme A carboxylase (ACC) complex. First, biotin carboxylase catalyzes the carboxylation of biotin on its carrier protein (BCCP) and then the CO(2) group is transferred by the carboxyltransferase to acetyl-CoA to form malonyl-CoA.
  Evidence for the pathway: by sequence model
Step 1 of 1: Acetyl-coenzyme A carboxylase carboxyl transferase subunit beta, gene accD (SH1224), UniProt Q4L742, EC 2.1.3.15
  N(6)-carboxybiotinyl-L-lysyl-[protein] + acetyl-CoA = N(6)-biotinyl-L-lysyl-[protein] + malonyl-CoA [RHEA:54728]
  Cofactors: Zn(2+)
  Location: Cytoplasm
  Function: Component of the acetyl coenzyme A carboxylase (ACC) complex. Biotin carboxylase (BC) catalyzes the carboxylation of biotin on its carrier protein (BCCP) and then the CO(2) group is transferred by the transcarboxylase to acetyl-CoA to form malonyl-CoA.
  Evidence for the pathway: by sequence model
